Proposed signaling mechanism controlling COX-2 protein expression during ischemic PC
Role of the Protein Kinase C-ε–Raf-1–MEK-1/2–p44/42 MAPK Signaling Cascade in the Activation of Signal Transducers and Activators of Transcription 1 and 3 and Induction of Cyclooxygenase-2 After Ischemic Preconditioning. Yu-Ting Xuan, et al. Circulation. ;112(13):1971-1978. PMC3648849, Figure 8

Proposed signaling mechanism controlling COX-2 protein expression during ischemic PC. A sublethal ischemic stress (PC stimulus) induces phosphorylation of STAT1 and STAT3 on both Tyr and Ser residues. Tyr phosphorylation of STAT1/3 is mediated by a JAK-dependent mechanism, whereas Ser phosphorylation of these transcription factors is modulated by p44/42 MAPKs via PKCε-dependent activation of the Raf-1– MEK-1/2–p44/42 MAPK pathway during PC ischemia. On activation, phosphorylated STAT1/3 translocate to the nucleus, where they promote transcription of the COX-2 gene, leading to the synthesis of COX-2 protein that is necessary for the development of delayed protection against myocardial infarction.

Possible Homo sapiens genes, matched automatically to the figure's text: STAT5B, STAT4, STAT6, STAT1, STAT2, TYR, STAT5A, STAT3
